Tretinoin (part 2 of 2)
Rattus norvegicus, Comparative Toxicogenomics Database, MeSH D014212

- Tretinoin inhibits the reaction [sodium arsenite results in decreased expression of LHB protein] (PMID 21964460)
- [Tetrachlorodibenzodioxin results in increased activity of LRAT protein] which results in increased chemical synthesis of Tretinoin (PMID 11097864)
- [2-(2-amino-3-methoxyphenyl)-4H-1-benzopyran-4-one co-treated with Tretinoin] results in decreased phosphorylation of MAPK1 protein (PMID 25203460)
- [2-(4-morpholinyl)-8-phenyl-4H-1-benzopyran-4-one co-treated with Tretinoin] results in decreased phosphorylation of MAPK1 protein (PMID 25203460)
- [Hydrogen Peroxide co-treated with Tretinoin] results in increased phosphorylation of MAPK1 protein (PMID 25203460)
- [Quercetin co-treated with Tretinoin] results in decreased phosphorylation of MAPK1 protein (PMID 25203460)
- Quercetin inhibits the reaction [[Hydrogen Peroxide co-treated with Tretinoin] results in increased phosphorylation of MAPK1 protein] (PMID 25203460)
- Tretinoin results in decreased phosphorylation of and results in decreased activity of MAPK1 protein (PMID 16043492)
- [2-(2-amino-3-methoxyphenyl)-4H-1-benzopyran-4-one co-treated with Tretinoin] results in decreased phosphorylation of MAPK3 protein (PMID 25203460)
- [2-(4-morpholinyl)-8-phenyl-4H-1-benzopyran-4-one co-treated with Tretinoin] results in decreased phosphorylation of MAPK3 protein (PMID 25203460)
- [Hydrogen Peroxide co-treated with Tretinoin] results in increased phosphorylation of MAPK3 protein (PMID 25203460)
- [Quercetin co-treated with Tretinoin] results in decreased phosphorylation of MAPK3 protein (PMID 25203460)
- Quercetin inhibits the reaction [[Hydrogen Peroxide co-treated with Tretinoin] results in increased phosphorylation of MAPK3 protein] (PMID 25203460)
- Tretinoin results in decreased phosphorylation of and results in decreased activity of MAPK3 protein (PMID 16043492)
- Tretinoin results in decreased phosphorylation of and results in decreased activity of MAPK9 protein (PMID 16043492)
- Tretinoin inhibits the reaction [Puromycin Aminonucleoside results in decreased expression of MDK mRNA] (PMID 12660332)
- Tretinoin inhibits the reaction [sodium arsenite results in decreased expression of MKI67 protein] (PMID 21964460)
- Tretinoin inhibits the reaction [Doxorubicin results in decreased expression of MMP2 mRNA] (PMID 19357873)
- Tretinoin inhibits the reaction [Doxorubicin results in decreased expression of MMP2 protein] (PMID 19357873)
- Ursodeoxycholic Acid inhibits the reaction [Tretinoin results in decreased expression of MMP2 mRNA] (PMID 21274875)
- Tretinoin inhibits the reaction [Doxorubicin results in decreased expression of MMP9 mRNA] (PMID 19357873)
- Tretinoin inhibits the reaction [Doxorubicin results in decreased expression of MMP9 protein] (PMID 19357873)
- Tretinoin inhibits the reaction [Cisplatin results in decreased expression of NGF protein] (PMID 21865574)
- Tretinoin inhibits the reaction [Paclitaxel results in decreased expression of NGF protein] (PMID 21865574)
- [nitrofen co-treated with Tretinoin] results in decreased expression of NKX2-1 mRNA (PMID 18280292)
- Tretinoin inhibits the reaction [nitrofen results in increased expression of NKX2-1 protein] (PMID 18280292)
- Tretinoin inhibits the reaction [Isoproterenol results in increased expression of NOS2 mRNA] (PMID 32007421)
- Tretinoin inhibits the reaction [Doxorubicin results in increased expression of NPHS1 protein] (PMID 16636307)
- Tretinoin inhibits the reaction [Puromycin Aminonucleoside results in decreased expression of NPHS1 mRNA] (PMID 12660332)
- Tretinoin inhibits the reaction [Puromycin Aminonucleoside results in decreased expression of NPHS1 protein] (PMID 12660332)
- Tretinoin inhibits the reaction [Doxorubicin results in increased expression of NPHS2 mRNA] (PMID 16636307)
- mono-(2-ethylhexyl)phthalate promotes the reaction [Tretinoin results in increased expression of NR0B1 mRNA] (PMID 30476341)
- Ursodeoxycholic Acid inhibits the reaction [Tretinoin results in increased expression of NR1H4 mRNA] (PMID 21274875)
- Tretinoin inhibits the reaction [monascin inhibits the reaction [Pyruvaldehyde results in increased expression of NRF1 mRNA]] (PMID 23331247)
- [nitrofen co-treated with Tretinoin] results in increased expression of PIK3CA mRNA (PMID 20623292)
- [nitrofen co-treated with Tretinoin] results in increased expression of PIK3CA protein (PMID 20623292)
- [nitrofen co-treated with Tretinoin] affects the expression of PLIN2 mRNA (PMID 24888826)
- [nitrofen co-treated with Tretinoin] affects the expression of PLIN2 protein (PMID 24888826)
- Cycloheximide promotes the reaction [Tretinoin results in increased expression of PLP1 mRNA] (PMID 19450544)
- [Tretinoin co-treated with Calcium] results in increased activity of PRKCA protein (PMID 16114872)
- [Tretinoin co-treated with Phosphatidylinositol 4,5-Diphosphate] results in decreased activity of PRKCA protein (PMID 16114872)
- [Tretinoin co-treated with Phosphatidylserines] results in decreased activity of PRKCA protein (PMID 16114872)
- Tretinoin inhibits the reaction [nitrofen results in decreased expression of RARA protein] (PMID 26672737)
- Tretinoin inhibits the reaction [nitrofen results in increased expression of RARA protein] (PMID 24352370)
- Tretinoin promotes the reaction [nitrofen results in increased expression of RARA mRNA] (PMID 26672737)
- Cycloheximide promotes the reaction [Tretinoin results in increased expression of RARB mRNA] (PMID 19450544)
- [Ethinyl Estradiol co-treated with Tretinoin] results in increased expression of RARB mRNA (PMID 17161848)
- RARB mutant form inhibits the reaction [Tretinoin results in increased expression of SLC1A1 mRNA alternative form] (PMID 19450544)
- Tretinoin inhibits the reaction [Vitamin A affects the expression of RARB mRNA] (PMID 16530976)
- Tretinoin promotes the reaction [Cisplatin results in increased expression of RARB mRNA] (PMID 21865574)
- Tretinoin promotes the reaction [nitrofen results in increased expression of RARB mRNA] (PMID 26672737)
- Tretinoin promotes the reaction [Paclitaxel results in increased expression of RARB mRNA] (PMID 21865574)
- Tretinoin inhibits the reaction [Ethinyl Estradiol results in decreased expression of RBP1 mRNA] (PMID 17161848)
- Tretinoin promotes the reaction [nitrofen results in increased expression of RBP1 mRNA] (PMID 26672737)
- RDH10 protein results in increased chemical synthesis of Tretinoin (PMID 21138835)
- Tretinoin promotes the reaction [nitrofen results in increased expression of RXRA mRNA] (PMID 26672737)
- Tretinoin inhibits the reaction [Ethinyl Estradiol results in decreased expression of RXRG mRNA] (PMID 17161848)
- Cycloheximide inhibits the reaction [Tretinoin results in increased expression of SLC1A1 mRNA] (PMID 19450544)
- diazepinylbenzoic acid inhibits the reaction [Tretinoin results in increased activity of SLC1A1 protein] (PMID 19450544)
- LE 540 inhibits the reaction [Tretinoin results in increased activity of SLC1A1 protein] (PMID 19450544)
- mono-(2-ethylhexyl)phthalate promotes the reaction [Tretinoin results in decreased expression of STAR mRNA] (PMID 30476341)
- Ro 41-5253 inhibits the reaction [Tretinoin results in decreased expression of TFRC mRNA] (PMID 22154532)
- Tretinoin inhibits the reaction [Doxorubicin results in increased expression of TGFB1 protein] (PMID 20493835)
- Tretinoin promotes the reaction [TGFB1 protein results in increased secretion of VEGFA protein] (PMID 16598785)
- Ursodeoxycholic Acid inhibits the reaction [Tretinoin results in decreased expression of TGFB1 mRNA] (PMID 21274875)
- Tretinoin inhibits the reaction [Doxorubicin results in increased expression of TIMP1 mRNA] (PMID 19357873)
- Tretinoin inhibits the reaction [Doxorubicin results in increased expression of TIMP1 protein] (PMID 19357873)
- Tretinoin inhibits the reaction [Isoproterenol results in increased expression of TNF protein] (PMID 32007421)
- Tretinoin inhibits the reaction [Mercuric Chloride results in increased expression of TNF mRNA] (PMID 17250768)
- Ursodeoxycholic Acid inhibits the reaction [Tretinoin results in decreased expression of TNF mRNA] (PMID 21274875)
- Tretinoin inhibits the reaction [Isoproterenol results in increased expression of TNNI3 protein] (PMID 32007421)
- Tretinoin inhibits the reaction [nitrofen results in decreased expression of UCHL1 protein] (PMID 21952554)
- Tretinoin inhibits the reaction [Mercuric Chloride results in increased expression of VCAM1 protein] (PMID 17250768)
- Tretinoin inhibits the reaction [sodium arsenite results in decreased expression of VEGFA mRNA] (PMID 21964460)
- Tretinoin inhibits the reaction [sodium arsenite results in decreased expression of VEGFA protein] (PMID 21964460)
- mono-(2-ethylhexyl)phthalate promotes the reaction [Tretinoin results in increased expression of WNT4 mRNA] (PMID 30476341)

Effects on cell and tissue processes:
- Tretinoin results in increased apoptotic DNA fragmentation, in PC12 Cells (PMID 19635392)
- DDAH2 protein promotes the reaction [Tretinoin inhibits the reaction [cobaltous chloride results in increased apoptotic process]], in PC12 Cells (PMID 19156866)
- Tretinoin inhibits the reaction [cobaltous chloride results in increased apoptotic process], in PC12 Cells (PMID 19156866)
- Tretinoin results in increased apoptotic process, in Neuroglia, Cell Line, Tumor (PMID 12452035)
- Tretinoin results in increased apoptotic process, in PC12 Cells (PMID 19635392)
- Tretinoin results in increased behavioral response to cocaine (PMID 27899881)
- Tretinoin results in increased cardiac muscle cell differentiation, in Myoblasts, Cardiac, Cell Line (PMID 25203460)
- Tretinoin results in decreased cell cycle, in Neuroglia, Cell Line, Tumor (PMID 12452035)
- [3-methylquercetin analog co-treated with Tretinoin] results in increased cell death, in Myoblasts, Cardiac, Cell Line (PMID 25203460)
- 3-methylquercetin analog inhibits the reaction [[Hydrogen Peroxide co-treated with Tretinoin] results in increased cell death], in Myoblasts, Cardiac, Cell Line (PMID 25203460)
- [Hydrogen Peroxide co-treated with Tretinoin] results in increased cell death, in Myoblasts, Cardiac, Cell Line (PMID 25203460)
- [Quercetin co-treated with Tretinoin] results in increased cell death, in Myoblasts, Cardiac, Cell Line (PMID 25203460)
- Quercetin inhibits the reaction [[Hydrogen Peroxide co-treated with Tretinoin] results in increased cell death], in Myoblasts, Cardiac, Cell Line (PMID 25203460)
- Tretinoin inhibits the reaction [Hydrogen Peroxide results in increased cell death], in Kidney, Mesangial Cells, Cells, Cultured (PMID 9433676)
- Tretinoin affects cell differentiation, in Neuroglia, Cell Line, Tumor (PMID 12452035)
- [3-methylquercetin analog co-treated with Tretinoin] results in decreased cell population proliferation, in Myoblasts, Cardiac, Cell Line (PMID 25203460)
- 3-methylquercetin analog inhibits the reaction [[Hydrogen Peroxide co-treated with Tretinoin] results in decreased cell population proliferation], in Myoblasts, Cardiac, Cell Line (PMID 25203460)
- [Hydrogen Peroxide co-treated with Tretinoin] results in decreased cell population proliferation, in Myoblasts, Cardiac, Cell Line (PMID 25203460)
- [Quercetin co-treated with Tretinoin] results in decreased cell population proliferation, in Myoblasts, Cardiac, Cell Line (PMID 25203460)
- Quercetin inhibits the reaction [[Hydrogen Peroxide co-treated with Tretinoin] results in decreased cell population proliferation], in Myoblasts, Cardiac, Cell Line (PMID 25203460)
- Tretinoin inhibits the reaction [Hydrogen Peroxide results in increased cell population proliferation], in Kidney, Mesangial Cells, Cells, Cultured (PMID 9433676)
- Tretinoin results in decreased cell population proliferation, in Neuroglia, Cell Line, Tumor (PMID 12452035)
- Tretinoin results in decreased cell population proliferation, in Kidney Glomerulus (PMID 12969142)
- Tretinoin results in decreased cell population proliferation, in Embryonic Structures, Hindlimb, Limb Buds, Mesoderm, Cells (PMID 23810783)
- Tretinoin results in increased cell population proliferation, in Intestine, Small (PMID 9202083)
- Tretinoin inhibits the reaction [Isoproterenol results in decreased cell redox homeostasis], in Myocardium (PMID 32007421)
- Tretinoin inhibits the reaction [[Isoproterenol results in decreased cell redox homeostasis] which results in decreased abundance of Antioxidants], in Myocardium (PMID 32007421)
- Tretinoin results in decreased cell redox homeostasis, in Serum (PMID 30267739)
- Tretinoin results in decreased cell redox homeostasis, in Fetus, Spinal Cord (PMID 30267739)
- [Tretinoin results in decreased cell redox homeostasis] which results in decreased abundance of Antioxidants, in Serum (PMID 30267739)
- [Tretinoin results in decreased cell redox homeostasis] which results in decreased abundance of Antioxidants, in Fetus, Spinal Cord (PMID 30267739)
- Tretinoin results in increased DNA modification, in Serum (PMID 30267739)
- Tretinoin results in increased DNA modification, in Fetus, Spinal Cord (PMID 30267739)
- [Tretinoin results in increased DNA modification] which results in increased abundance of 8-Hydroxy-2'-Deoxyguanosine, in Serum (PMID 30267739)
- [Tretinoin results in increased DNA modification] which results in increased abundance of 8-Hydroxy-2'-Deoxyguanosine, in Fetus, Spinal Cord (PMID 30267739)
- Tretinoin results in decreased germ cell development, in Seminiferous Tubules (PMID 30329139)
- Tretinoin results in increased glomerular filtration, in Kidney Glomerulus (PMID 9433676)
- Tretinoin results in increased glutathione metabolic process, in Plasma (PMID 30267739)
- [Tretinoin results in increased glutathione metabolic process] which results in decreased abundance of Glutathione, in Plasma (PMID 30267739)
- [Tretinoin results in increased glutathione metabolic process] which results in increased abundance of Glutathione Disulfide, in Plasma (PMID 30267739)
- Tretinoin inhibits the reaction [[Isoproterenol results in increased negative regulation of transferase activity] which results in decreased glutathione transferase activity], in Myocardium (PMID 32007421)
- [methylmercuric chloride affects immune system process] which results in increased abundance of Tretinoin, in Feces (PMID 31918252)
- Tretinoin inhibits the reaction [Isoproterenol results in increased lipid oxidation], in Myocardium (PMID 32007421)
- Tretinoin inhibits the reaction [[Isoproterenol results in increased lipid oxidation] which results in increased abundance of Malondialdehyde], in Myocardium (PMID 32007421)
- Tretinoin inhibits the reaction [nitrofen results in decreased lung growth], in Fetus (PMID 24352370)
- CAMK2B protein promotes the reaction [Tretinoin results in increased MAPK cascade], in PC12 Cells (PMID 19635392)
- Tretinoin results in increased MAPK cascade, in PC12 Cells (PMID 19635392)
- Tretinoin results in increased negative regulation of glutathione peroxidase activity, in Fetus, Spinal Cord (PMID 30267739)
- Tretinoin inhibits the reaction [Isoproterenol results in increased negative regulation of transferase activity], in Myocardium (PMID 32007421)
- Tretinoin inhibits the reaction [nitrofen results in decreased placenta development], in Placenta (PMID 26672737)
- Tretinoin inhibits the reaction [nitrofen results in decreased placenta development], in Fetus (PMID 24352370)
- Tretinoin results in increased placenta development, in Placenta (PMID 26672737)
- Tretinoin results in increased positive regulation of DNA-binding transcription factor activity, in Pituitary Gland, Cell Line, Tumor (PMID 31566444)
- Tretinoin inhibits the reaction [nitrofen results in decreased positive regulation of lung alveolus development], in Placenta (PMID 26672737)
- Tretinoin inhibits the reaction [NGF protein results in increased positive regulation of neuron projection development], in PC12 Cells (PMID 28385489)
- Tretinoin inhibits the reaction [Isoproterenol results in increased positive regulation of nitric oxide biosynthetic process], in Myocardium (PMID 32007421)
- Tretinoin results in increased positive regulation of osteoblast differentiation, in Osteoblasts, Stem Cells, Cell Line (PMID 10022522)
- Tretinoin inhibits the reaction [Isoproterenol results in increased protein oxidation], in Myocardium (PMID 32007421)
- [Quercetin co-treated with Tretinoin] results in increased reactive oxygen species biosynthetic process, in Myoblasts, Cardiac, Cell Line (PMID 25203460)
- [Soot affects regulation of metabolic process] which results in decreased abundance of Tretinoin, in Serum (PMID 31437482)
- 6-hydroxy-2,5,7,8-tetramethylchroman-2-carboxylic acid inhibits the reaction [Tretinoin results in increased response to oxidative stress], in Sertoli Cells, Cells, Cultured (PMID 18440196)
- Tretinoin results in increased response to oxidative stress, in Sertoli Cells, Cells, Cultured (PMID 18440196)
- [chromium hexavalent ion affects retinoic acid metabolic process] which results in decreased abundance of Tretinoin, in Seminiferous Tubules (PMID 32679048)
- [Methomyl affects retinoic acid metabolic process] which results in decreased abundance of Tretinoin, in Urine (PMID 28425351)
- [laquinimod analog affects retinoid metabolic process] which results in increased abundance of Tretinoin, in Liver (PMID 28433708)
- [laquinimod analog affects retinoid metabolic process] which results in increased abundance of Tretinoin, in Kidney (PMID 28433708)
- [PCB 180 results in increased retinoid metabolic process] which results in decreased abundance of Tretinoin, in Kidney (PMID 33992733)
- [PCB 180 results in increased retinoid metabolic process] which results in increased abundance of Tretinoin, in Liver (PMID 33992733)
- Tretinoin inhibits the reaction [nitrofen results in increased retinol metabolic process], in Fetus, Serum (PMID 26672737)
- Tretinoin inhibits the reaction [[nitrofen results in increased retinol metabolic process] which results in increased abundance of Vitamin A metabolite], in Fetus, Serum (PMID 26672737)
- Tretinoin inhibits the reaction [nitrofen results in decreased retinol transport], in Trophoblasts (PMID 26672737)
- Tretinoin inhibits the reaction [[nitrofen results in decreased retinol transport] which results in decreased abundance of Vitamin A], in Fetus, Serum (PMID 26672737)
- Tretinoin inhibits the reaction [[nitrofen results in decreased retinol transport] which results in decreased abundance of Vitamin A], in Fetus, Lung (PMID 26672737)
- Tretinoin inhibits the reaction [[nitrofen results in decreased retinol transport] which results in decreased abundance of Vitamin A metabolite], in Fetus, Lung (PMID 26672737)
- Tretinoin results in increased retinol transport, in Trophoblasts (PMID 26672737)
- [Tretinoin results in increased retinol transport] which results in increased abundance of Vitamin A, in Fetus, Serum (PMID 26672737)
- [Tretinoin results in increased retinol transport] which results in increased abundance of Vitamin A, in Fetus, Lung (PMID 26672737)
- [Tretinoin results in increased retinol transport] which results in increased abundance of Vitamin A metabolite, in Fetus, Serum (PMID 26672737)
- [Tretinoin results in increased retinol transport] which results in increased abundance of Vitamin A metabolite, in Fetus, Lung (PMID 26672737)
- mono-(2-ethylhexyl)phthalate inhibits the reaction [Tretinoin results in decreased seminiferous tubule development], in Testis (PMID 30476341)
- Tretinoin results in decreased seminiferous tubule development, in Seminiferous Tubules (PMID 30329139)
- Tretinoin results in decreased seminiferous tubule development, in Testis (PMID 30476341)
